# BCLAF1-TET2 complex

Organism: Homo sapiens
Source: CORUM
Cell line: SW620 cells
Purification: anti tag coimmunoprecipitation; fluorescence microscopy; proximity ligation assay
Reference: PMID 35660018

Subunits (2):
- BCLAF1 (BCL2 associated transcription factor 1): Bcl-2-associated transcription factor 1
- TET2 (tet methylcytosine dioxygenase 2): Methylcytosine dioxygenase TET2

Functions: nucleus; regulation of DNA-templated transcription; epigenetic regulation of gene expression
Disease: BCLAF1-TET2 transcription repression complex epigenetically regulates the expression of colorectal cancer gene ASCL2 via methylation of its promoter.
